1,6-anhydro-N-acetylmuramate degradation in Bacillus cereus (strain ZK / E33L)

Class: Amino-sugar metabolism

Member: Anhydro-N-acetylmuramic acid kinase, gene anmK (BCE33L2214), UniProt Q63BB2, EC 2.7.1.170
  1,6-anhydro-N-acetyl-beta-muramate + ATP + H2O = N-acetyl-D-muramate 6-phosphate + ADP + H(+) [RHEA:24952]
  Function: Catalyzes the specific phosphorylation of 1,6-anhydro-N-acetylmuramic acid (anhMurNAc) with the simultaneous cleavage of the 1,6-anhydro ring, generating MurNAc-6-P. Is required for the utilization of anhMurNAc either imported from the medium or derived from its own cell wall murein, and thus plays a role in cell wall recycling.
  Evidence for the pathway: by sequence model
